Possible Homo sapiens genes, matched automatically to the figure's text: FAS, FASLG, TNF, GZMB, CFLAR, LTA, IGF2, TRADD, TNFRSF21, FADD, CASP4, CRADD, CASP2, BCL2L2, TRAF2, TRAF3, BIRC2, BID, BAD, CASP3, CASP7, CASP9, CHUK, MAP2K4, HRK, MAPK10, BAX, DIABLO, CYCS, NFKBIB, IRF2, IRF7, IRF3, RELA, SET, BBC3, BOK, CDKN2A, MYC, JUN, IKBKB, IKBKG, MDM2, HELLS, DFFA

Caption: Apoptosis response pathway. Expression of most apoptosis-related genes correlated with the parasitemia. Note that the majority of these genes, including Fas (first apoptosis signal), FasL (Fas Ligand), and TP53 (tumor protein 53), were upregulated in subjects with medium to high parasitemias. In contrast, the BCL2 interacting protein (BNIP) family gene and the BCL2 and BCL2L1 apoptosis inhibitory genes were upregulated in subjects with low parasitemias and downregulated in subjects with medium to high parasitemias.
Paper: Human Gene Expression in Uncomplicated Plasmodium falciparum Malaria. James M. Colborn, et al. J Immunol Res. 2015;2015:162639. PMC4605373, F4
Pathway figure: Apoptosis response pathway
